# heparan sulfate octasaccharide
Type: small molecule
Organism: Homo sapiens
Identifier: CHEBI:142519

Curated causal relations that act on it:
- EXT1/EXT2 (complex: EXT1, EXT2) up-regulates the quantity of heparan sulfate octasaccharide (small molecule) by chemical modification.
  Evidence (PMID 20377530; Homo sapiens): HS (heparan sulfate) is synthesized by HS co-polymerases encoded by the EXT1 and EXT2 genes (exostosin 1 and 2), which are known as causative genes for hereditary multiple exostoses, a dominantly inherited genetic disorder characterized by multiple cartilaginous tumours.